Theophylline Predicted Metabolism Pathway (SMP0174761, PW176439)

Organism: Homo sapiens
Category: Metabolic

Description:
Metabolites of Theophylline are predicted with biotransformer.

Proteins:
Cytochrome P450 3A4 (CYP3A4, P08684); Cytochrome P450 2D6 (CYP2D6, P10635); Cytochrome P450 1A2 (CYP1A2, P05177)

Compounds and other labels in the diagram:
Liver; Theophylline

References:
PMID 35536252, PMID 11181494, PMID 3460094, PMID 3267210, PMID 2574001, PMID 15768052, PMID 21289075, PMID 2575218, PMID 3755823, PMID 3462722